β-caryophyllene biosynthesis

Organism: Arabidopsis thaliana
Source: AraCyc 15.0

Identifier: PWY-6275
Pathway class: Sesquiterpenoid Biosynthesis
Linked pathways: (2E,6E)-farnesyl diphosphate -> trans, trans-farnesyl diphosphate biosynthesis
Evidence: experimental
References: PMID 18574142

Summary:
beta-caryophyllene is bicyclic sesquiterpenoid found in the essential oils of Cannabis sativa, Clove and rosemary. The beta-caryophyllene is the first dietary cannabinoid approved by FDA. It selectively binds to the cannabinoid receptor type 1 (CB1) and (CB2). It is used in the treatment regimens of inflamation, pain, osteoporosis and atheroscelerosis [PMID 18574142]. (E)-BCP is identified as a functional nonpsychoactive CB2 receptor ligand in foodstuff and as a macrocyclic antiinflammatory cannabinoid in Cannabis [PMID 18574142]. As a component of clove oil extracted from syzigium, used in herbal medicine to treat pain, it is shown to posses aneasthetic activity [PMID 11482764].

Since it is extensively used as a fragrance chemical in food and cosmetics, its allergen potential was evaluated and shown that it rapidly oxidizes upon exposure to air and the caryophyllene oxide can be a mild skin allergen [PMID 16226832].

The enzyme that catalyzes the cyclization of FPP to form beta-caryophyllene has been characterized from a number of plant species included maize where it has been shown that this trait was lost and regained during cycles of domestication [PMID 18296628].

Steps:
1. (2E,6E)-farnesyl diphosphate => (-)-β-elemene + diphosphate (EC 4.2.3; RXN-8432)
   enzyme: β-elemene synthase, encoded by AT5G23960.1; evidence: experimental, PMID 12566586, 15918888
2. (2E,6E)-farnesyl diphosphate => α-humulene + diphosphate (EC 4.2.3.104; RXN-8415)
   enzyme: α-humulene synthase, encoded by AT5G23960.1; evidence: experimental, PMID 12566586, 15918888
3. (2E,6E)-farnesyl diphosphate => (-)-β-caryophyllene + diphosphate (EC 4.2.3.57; RXN-8414)
   enzyme: (E)-β-caryophyllene synthase, encoded by AT5G23960.1; evidence: experimental, PMID 12566586, 15918888
   follows step 1

Genes (1): TPS21
